MNXR191037: Fatty-acid--CoA ligase (octanoate)

Reaction: octanoyl-CoA (MNXM1093479) + diphosphate (MNXM11) + AMP (MNXM728294) = ATP (MNXM3) + CoA (MNXM727276) + octanoate (MNXM750)
Mass and charge balanced.
Compounds:
- octanoyl-CoA (MNXM1093479; chebi:57386), C29H46N7O17P3S, charge -4, SMILES CCCCCCCC(=O)SCCNC(=O)CCNC(=O)[C@H](O)C(C)(C)COP(=O)([O-])OP(=O)([O-])OC[C@H]1O[C@@H](N2C=NC3=C2N=CN=C3N)[C@H](O)[C@@H]1OP(=O)([O-])[O-]
- diphosphate (MNXM11; chebi:33019), HO7P2, charge -3, SMILES [H]OP(=O)([O-])OP(=O)([O-])[O-]
- AMP (MNXM728294; chebi:456215), C10H12N5O7P, charge -2, SMILES NC1=NC=NC2=C1N=CN2[C@@H]1O[C@H](COP(=O)([O-])[O-])[C@@H](O)[C@H]1O
- ATP (MNXM3; chebi:30616), C10H12N5O13P3, charge -4, SMILES NC1=NC=NC2=C1N=CN2[C@@H]1O[C@H](COP(=O)([O-])OP(=O)([O-])OP(=O)([O-])[O-])[C@@H](O)[C@H]1O
- CoA (MNXM727276; chebi:57287), C21H32N7O16P3S, charge -4, SMILES CC(C)(COP(=O)([O-])OP(=O)([O-])OC[C@H]1O[C@@H](N2C=NC3=C2N=CN=C3N)[C@H](O)[C@@H]1OP(=O)([O-])[O-])[C@@H](O)C(=O)NCCC(=O)NCCS
- octanoate (MNXM750; chebi:25646), C8H15O2, charge -1, SMILES CCCCCCCC(=O)[O-]
EC numbers: 6.2.1.1 (acetate--CoA ligase); 6.2.1.2 (medium-chain acyl-CoA ligase); 6.2.1.3 (long-chain-fatty-acid--CoA ligase)

The same reaction in each source database:
- BiGG FACOAL80 (Fatty-acid--CoA ligase (octanoate)): AMP C10H12N5O7P + Octanoyl-CoA (n-C8:0CoA) + Diphosphate = ATP C10H12N5O13P3 + Coenzyme A + Octanoate (n-C8:0)
- BiGG FACOAL80p (Fatty acid CoA ligase octanoate peroxisomal): AMP C10H12N5O7P + Octanoyl-CoA (n-C8:0CoA) + Diphosphate = ATP C10H12N5O13P3 + Coenzyme A + Octanoate (n-C8:0)
- MetaCyc R223-RXN (octanoyl-CoA ligase): octanoate + ATP + coenzyme A => octanoyl-CoA + AMP + diphosphate
- Rhea 33631: octanoate + ATP + CoA = octanoyl-CoA + AMP + diphosphate
- SABIO-RK 8090: ATP + Coenzyme A + Octanoate = Diphosphate + AMP + Octanoyl-CoA
- ModelSEED rxn09444 (octanoyl-CoA ligase; R223-RXN.c; acyl coa transferase (c8:0); fatty-acid--CoA ligase (octanoate)): ATP + CoA + octanoate = PPi + AMP + H+ + Octanoyl-CoA
- ModelSEED rxn39081 (fatty-acid--CoA ligase (octanoate), peroxisomal; FACOAL80p; acyl coa transferase (c8:0); fatty-acid--CoA ligase (octanoate); octanoyl-CoA ligase): ATP + CoA + octanoate = PPi + AMP + H+ + Octanoyl-CoA
- VMH FACOAL80i: ATP + Coenzyme A + octanoate (n-C8:0) => AMP + Diphosphate + Octanoyl-CoA (n-C8:0CoA)
